A drug

Efficacy:
Antineoplastic, Biological response modifier

Targets:
IFNAR1
IFNAR2

Pathways of the targets:
Cytokine-cytokine receptor interaction (hsa04060)
Toll-like receptor signaling pathway (hsa04620)
JAK-STAT signaling pathway (hsa04630)
Natural killer cell mediated cytotoxicity (hsa04650)

Class:
Immunological agent
DG01752  Interferone

Name of this drug: Interferon alfa-n3 (USAN)
KEGG drug D04553
Also called: Alferon N (TN)

Classification:
USP drug classification > Immunological Agents > Immunostimulants > Interferons > Interferon Alfa-n3
Drug groups > Immunological agent > DG01752  Interferone > DG01750  Interferon alpha
Target-based classification of drugs > Cytokines and receptors > Cytokine receptors > Interferon receptors > IFNAR1
Target-based classification of drugs > Cytokines and receptors > Cytokine receptors > Interferon receptors > IFNAR2

Comment:
Chemical structure group: DG01750
Product (DG01750): D03305<JP>

Cross-references:
PubChem: 47206398
